ADE12 (SGD:S000005164)
GO-CAM causal activity model. Organism: Saccharomyces cerevisiae S288C.

Annotated activities:
- ADE12 has DNA replication origin binding [direct assay: PMID 8706758]
- ADE12 has adenylosuccinate synthase activity [mutant phenotype: PMID 5807803]
- ADE12 acts in purine nucleotide biosynthetic process [mutant phenotype: PMID 5807803]
Other statements:
- ADE12 (located in cytoplasm) [high throughput direct assay: PMID 14562095]